A KEGG ortholog group

The ortholog described above: protein YIPF4
KEGG ortholog K22942
Symbol: YIPF4

[Genes in model organisms]
* Homo sapiens (human): YIPF4
* Mus musculus (house mouse): Yipf4
* Caenorhabditis elegans (nematode): Y60A3A.19
* Rattus norvegicus (rat): Yipf4, Yipf4l1
